Curated chemical-gene interactions, Comparative Toxicogenomics Database
Organism: Mus musculus

The compound results in increased expression of protein:
- Trp53 (PMID 20353797)

Compound: 7,12-dimethylbenz(a)anthracene-3,4-dihydrodiol (MeSH C024024)
